OR4C15 (olfactory receptor, family 4, subfamily C, member 15)
Signalling relations curated in SPIKE. Organism: Homo sapiens.

- Member of: Olfactory receptors-F4 (family)